Pathway figure: Direct effects of gut microbiota and its derivatives on microglia
Paper: The gut–brain axis in Alzheimer’s disease: how gut microbiota modulate microglial function. Huan Wang, et al. Front Aging. 2025 Nov 21;6(NA). PMC12678305, F1
Candidate Homo sapiens genes, from OCR of the figure and alias matching: TNF, NLRP3, S100A8, IGF1, AHR

Caption: Direct effects of gut microbiota and its derivatives on microglia. This figure provides a schematic overview of how gut microbiota and their metabolites modulate microglial functions via these signaling pathways as discussed in this review. In particular, microglial activation and apoptosis are closely associated with pathways such as ERK, JNK, AKT, AhR, NLRP3, IGF-1, HIF-α, and NF-κB. Conversely, microglial inhibition is mediated through pathways including TGR5, P2Y12, AEP, S100A8, and C/EBPβ, along with the context-dependent NLRP3 and NF-κB pathways. This figure was created with AxGlyph. ERK, extracellular signal-regulated kinase; JNK, c-Jun N-terminal kinase; AKT, protein kinase B; AhR, using hydrocarbon receptor; NLRP3, NOD-, LRR-, and pyrin domain-containing protein 3 receptor; IGF-1, insulin-like growth factor 1; HIF-α, hypoxia-inducible factor-alpha; NF-κB, nuclear factor kappa-light-chain-enhancer of activated B cells; TGR5, Takeda G protein-coupled receptor 5; P2Y12, purinergic receptor P2Y, G-protein coupled 12; AEP, asparagine endopeptidase; S100A8, S100 calcium-binding protein A8; C/EBPβ, CCAAT/enhancer-binding protein beta
